prostaglandin G2
Ovis aries, Comparative Toxicogenomics Database, MeSH C038291

Interactions in context:
- PTGS1 protein results in increased abundance of prostaglandin G2 (PMID 12538810)
- [PTGS1 protein results in increased abundance of prostaglandin G2] inhibits the reaction [Sodium Salicylate inhibits the reaction [PTGS1 protein results in increased metabolism of Arachidonic Acid]] (PMID 12538810)
- [PTGS1 protein results in increased abundance of prostaglandin G2] inhibits the reaction [Sodium Salicylate results in decreased activity of PTGS1 protein] (PMID 12538810)
- [Resveratrol affects the activity of PTGS2 protein] which affects the chemical synthesis of prostaglandin G2 (PMID 9785383)
